JMY-EP300
Signalling relations curated in SPIKE. Organism: Homo sapiens.
P53 co-activator

- Complex with members: JMY, EP300
- Downstream: JMY-EP300 activates (+) the regulation of BAX by TP53 by transcription regulation, acting on TP53 [Shikama 1999, PMID 10518217]